Pathway figure: Interaction between malignant T cell and CAFs with SOX4-related mechanisms in the process
Paper: The cancer-associated fibroblasts interact with malignant T cells in mycosis fungoides and promote the disease progression. Yige Zhao, et al. Front Immunol. 2024;15(NA). PMC11830738, F7
Possible Homo sapiens genes, matched automatically to the figure's text: STAT3, SOX4, TWIST1, EZH2, CTNNB1

Caption: The interaction between malignant T cell and CAFs with SOX4-related mechanisms in the process. (A) Malignant T cells in MF induce the activation and formation of CAFs, which, in turn, modulating cancer progression. (B) Activation of SOX4 expression in malignant T cells. IL-6 generated by CAFs, activating the JAK2/STAT3 pathway in malignant T cells, positively regulated the transcription of SOX4, further activating the PI3K/Akt, Wnt/β-catenin, Notch, and Hedgehog signaling pathway, hence promoting tumorigenesis. (C) Activation of SOX4 expression in CAFs. TGF-β generated by malignant cells activates the TGF-β signaling in NFs or epithelial cells, leading to the phosphorylation of SMAD2/3, which promotes SOX4 expression after translocating to the nucleus. By interacting with β-catenin and ERG, SOX4 induces the expression of EZH2, which might directly regulate TWIST1 and modulating the EMT procession, reprograming other cells into CAFs. The SOX4–EZH2 axis also modifies the promoter region of tumor-suppressor microRNAs (miRNAs), including miR-31, miR-212/132, and miR-129-2. By repressing the transcription of these miRNAs, SOX4 involved in the inhibition of cell proliferation and migration
